GR 175737
Type: synthetic organic

Targets:
- H3 receptor [Hrh3] (agonist, partial agonist; pKi 8.3; rat; PMID 12393057)
- H3 receptor [HRH3] (agonist, partial agonist; pKi 8.6; human; PMID 12393057)